MNXR168990: reaction in the MetaNetX namespace

Reaction: 2 Fe(II)-[cytochrome b5] + O2 + 4beta-methylzymosterol-4alpha-carbaldehyde = 2 Fe(III)-[cytochrome b5] + 4beta-methylzymosterol-4alpha-carboxylate + H2O
Not balanced or not checked.
Compounds:
- Fe(II)-[cytochrome b5] (MNXM1090125; rheaG:10438)
- O2 (MNXM735438; chebi:15379), O2, charge 0, SMILES O=O
- 4beta-methylzymosterol-4alpha-carbaldehyde (MNXM739477; chebi:87287), C29H46O2, charge 0, SMILES CC(C)=CCC[C@@H](C)[C@H]1CC[C@H]2C3=C(CC[C@]12C)[C@@]1(C)CC[C@H](O)[C@@](C)(C=O)[C@@H]1CC3
- Fe(III)-[cytochrome b5] (MNXM1090126; rheaG:10439)
- 4beta-methylzymosterol-4alpha-carboxylate (MNXM732410; chebi:64925), C29H45O3, charge -1, SMILES CC(C)=CCC[C@@H](C)[C@H]1CC[C@H]2C3=C(CC[C@]12C)[C@@]1(C)CC[C@H](O)[C@@](C)(C(=O)[O-])[C@@H]1CC3
- H2O (WATER; mnx:WATER), H2O, charge 0, SMILES [H]O[H]

The same reaction in each source database:
- Rhea 47068: 4beta-methylzymosterol-4alpha-carbaldehyde + 2 Fe(II)-[cytochrome b5] + O2 + H(+) = 4beta-methylzymosterol-4alpha-carboxylate + 2 Fe(III)-[cytochrome b5] + H2O
